Reaction: NADH + H+ + O2 + FAD + Styrene <-> NAD+ + H2O + FADH2 + (S)-Styrene oxide (SABIO-RK)

Pseudomonas sp.: With NADH or NADPH as one donor, and incorporation of one atom of oxygen (EC 1.14.13), styA (O50214). Source: Biochemical characterization of StyAB from Pseudomonas sp. strain VLB120 as a two-component flavin-diffusible monooxygenase (PMID 15292130).
  O2 + FAD + NADH + H+ + Styrene => H2O + NAD+ + FADH2 + (S)-Styrene oxide; pH 7.5, 37 °C; specific enz. activity 3.167e-05 mol s^-1 g^-1, Km(Styrene) 0.00045 ± 5e-05 M, concentration(unknown compound) 3e-06 M, concentration(FAD) 1.5e-05 M, kcat 1.6 s^-1, concentration(NADH) 0.05 M, concentration(Styrene) 0 to 0.002 M
  FAD + NADH + H+ + Styrene + O2 => H2O + NAD+ + (S)-Styrene oxide + FADH2; recombinant; pH 7.5, 37 °C; kcat 1.6 s^-1, concentration(FAD) 1.5e-05 M, Km(Styrene) 0.00038 ± 9e-05 M, specific enz. activity 3.5e-05 mol s^-1 g^-1, concentration(unknown compound) 3e-06 M, concentration(NADH) 0.05 M, concentration(Styrene) 0 to 0.002 M